FMN hydrolase
Rhea reaction RHEA:35587

Enzyme classification: EC 3.1.3.102, FMN hydrolase
Equation: FMN + H2O = riboflavin + phosphate
Left side:
- FMN [FMN(3−)]: CHEBI:58210; formula C17H18N4O9P, charge -3; SMILES Cc1cc2nc3c(=O)[n-]c(=O)nc-3n(C[C@H](O)[C@H](O)[C@H](O)COP(=O)([O-])[O-])c2cc1C
- H2O [water]: CHEBI:15377; formula H2O, charge 0; SMILES O
Right side:
- riboflavin [riboflavin(1−)]: CHEBI:57986; formula C17H19N4O6, charge -1; SMILES Cc1cc2nc3c(=O)[n-]c(=O)nc-3n(C[C@H](O)[C@H](O)[C@H](O)CO)c2cc1C
- phosphate [hydrogenphosphate]: CHEBI:43474; formula HO4P, charge -2; SMILES O=P([O-])([O-])O
Reaction SMILES (left to right): CC1=C(C)C=C2C(=C1)/N=C1/C(=O)[N-]C(=O)N=C1N2C[C@H](O)[C@H](O)[C@H](O)COP(=O)([O-])[O-].[H]O[H]>>CC1=C(C)C=C2C(=C1)/N=C1C(=O)[N-]C(=O)\N=C/1N2C[C@H](O)[C@H](O)[C@H](O)CO.O=P([O-])([O-])O
Status: approved, chemically balanced.
Gene Ontology function: GO:0090711 FMN hydrolase activity
Cross-references: Reactome R-HSA-196950.4; EcoCyc RXN0-5187; MetaCyc RXN0-5187; KEGG R00548

Enzymes curated in Swiss-Prot (2 proteins, 1 organisms):
- Arabidopsis thaliana (Mouse-ear cress): FHY, Bifunctional riboflavin kinase/FMN phosphatase (Q84MD8; experimental; PMID:16183635, PMID:22002057); FHY1, Flavin mononucleotide hydrolase 1, chloroplatic (Q84VZ1; experimental; PMID:22002057)

Literature: PMID:16990279, PMID:16183635, PMID:22002057, PMID:26316208
